MIR3689B (Homo sapiens): relations recorded in Comparative Toxicogenomics Database

MIR3689B is affected by Lactic Acid [PMID 30851411].